# alpha-Cryptoxanthin
KEGG compound C15981
Also called: (3'R,6'R)-beta,epsilon-Caroten-3'-ol

Properties:
* Formula: C40H56O
* Exact mass: 552.4331
* Mol weight: 552.87

Reactions:
* alpha-Carotene + [Reduced NADPH---hemoprotein reductase] + Oxygen <=> alpha-Cryptoxanthin + [Oxidized NADPH---hemoprotein reductase] + H2O (R07850, EC 1.14.14.158)
* alpha-Cryptoxanthin + 2 Reduced ferredoxin + H+ + Oxygen <=> Lutein + 2 Oxidized ferredoxin + H2O (R07851, EC 1.14.15.24)

Pathways:
* Carotenoid biosynthesis (map00906)

Classification:
* Lipids > PR  Prenol lipids > PR01 Isoprenoids > PR0107 C40 isoprenoids (tetraterpenes)
* Phytochemical compounds > Terpenoids > Carotenoids and apocarotenoids > Carotenoids

Comment:
* often confused with Zeinoxanthin

Cross-references:
* PubChem: 47205294
* ChEBI: 10223
* LIPIDMAPS: LMPR01070897
* KNApSAcK: C00003770
* J-GLOBAL: J2.799.848H
